Disease: Leukoencephalopathy without lacunae, adult-onset
KEGG disease H03113
Category: Congenital malformation

Leukoencephalopathy without lacunae, adult-onset (LUCAO) is a novel familial cerebral small vessel disease characterized by the association of a hippocampal-type episodic memory defect and diffuse vascular leukoencephalopathy. End-truncating mutations in LAMB1 have been identified in affected individuals. LAMB1 encodes laminin B1, one of the extracellular matrix (ECM) proteins that makes up the basement membrane.

## Genes
LAMB1 (laminin subunit beta 1)

## Classification
Human diseases in ICD-11 classification > 08 Diseases of the nervous system > Cerebrovascular diseases > 8B22  Certain specified cerebrovascular diseases

## Cross-references
ICD-11: 8B22.Y
OMIM: 621424

## References
Aloui C et al. End-Truncated LAMB1 Causes a Hippocampal Memory Defect and a Leukoencephalopathy. Ann Neurol 90:962-975 (2021) doi:10.1002/ana.26242
Morel H et al. Extension of the Clinicoradiologic Spectrum of Newly Described End-Truncating LAMB1 Variations. Neurol Genet 9:e200069 (2023) doi:10.1212/NXG.0000000000200069
